Pathway figure: Microbial Degradation of Cellular Kinases Impairs Innate Immune Signaling and Paracrine TNFA Responses
Paper: Microbial Degradation of Cellular Kinases Impairs Innate Immune Signaling and Paracrine TNFα Responses. Kenneth Barth, et al. Sci Rep. 2016;6:34656. PMC5048168, F7

Caption: (a) Normal TNFα-dependent signal propagation is capable of proceeding through both AKT and RIPK1-dependent pathways, which culminates in the activation of either ERK1/2 or NFκB and thus promotes inflammatory mediator induction. RIPK1 and AKT can both interact with MEKK3, providing cross-talk for signal flux between these pathways. Additionally, RIPK1 indirectly activates AKT via its role in reducing expression of PTEN, a phosphatase that inhibits the PI3K/AKT pathway. During TNFα stimulation, signal flux can be monitored through these pathways by the detection of high phosphorylation status of MEK1/2, IKKα/β and IκBα. (b) Here we demonstrated that P. gingivalis dysregulates TNFα-dependent signaling via degradation of host cell RIPK1, TAK1 and AKT kinases. Degradation of host kinases would limit the required interactions of RIPK1 and AKT with MEKK3, in addition to IKK recruitment, effectively blunting ERK1/2 and NFκB activation and proinflammatory induction. Cross-talk between pathways would be reduced due to a lack of RIPK1 initiating an increase in PTEN levels, allowing for inhibition of AKT activity. Attenuated signal flux was observed within downstream signaling proteins (reduced phosphorylation of MEK1/2, IKKα/β and IκBα). Of note, Nakayama et. al. have reported that P. gingivalis infection impairs PI3K/AKT activity through degradation of an unidentified membrane protein, creating a secondary assault to the signaling capacity of the AKT pathway. Dashed boxes represent host proteins whose protein abundance and/or activity are disrupted by P. gingivalis. Circled proteins are internal signaling proteins whose phosphorylation status are reduced and those in triangles are terminal signaling proteins identified to have reduced phosphorylation and/or activity during P. gingivalis induced dysregulated TNFα signaling.
